Receptor: Adam23
Organism: Mus musculus
Protein name: Disintegrin and metalloproteinase domain-containing protein 23

Ligands in cell-cell communication lists:
1. Lgi1 (Leucine-rich glioma-inactivated protein 1): listed by ConnectomeDB2025, LIANA mouse consensus; PMID 18974846
2. Lgi2 (Leucine-rich repeat LGI family member 2): listed by ConnectomeDB2025, LIANA mouse consensus; inferred from the human pair; PMID 21829378
3. Lgi3 (Leucine-rich repeat LGI family member 3): listed by ConnectomeDB2025, LIANA mouse consensus; PMID 20220021, 22405860, 38194969
4. Lgi4 (Leucine-rich repeat LGI family member 4): listed by ConnectomeDB2025, LIANA mouse consensus; PMID 18974846, 20220021